Regulon: HcpR regulon
Species: Clostridium perfringens ATCC 13124
Database: RegPrecise 3
Biological process: Nitrosative stress response
Effector: Nitric oxide
Regulator family: CRP
Regulator locus tag: CPF_2845
Regulog: HcpR - Clostridia-1
Regulator type: Transcription factor
Regulation mode: activator
Size: 3 genes in 2 operons
Method: comparative genomics reconstruction; positions are relative to the first gene's start codon

Regulated operons:
Operon hcp
  Site: AGGTAACTTTAGTTACCG at -141 (score 5.6)
  hcp (CPF_2909): Hydroxylamine reductase (EC 1.7.-.-)
Operon CPF_1730-CPF_1729
  Site: AGGTAACCTATGTTACAG at -75 (score 5.9)
  CPF_1730: Conserved protein
  CPF_1729: Conserved protein
